Organism: Escherichia coli K-12 MG1655
EC: 3.5.1.28
Location: Secreted (Potential)
General function: Involved in N-acetylmuramoyl-L-alanine amidase activity
Specific function: Cell-wall hydrolase probably involved in cell-wall hydrolysis, septation or recycling

## Pathways
Cationic antimicrobial peptide (CAMP) resistance (eco01503)

## Metabolites
L-Alanine; L-alanine-D-glutamate-meso-2,6-diaminoheptanedioate; L-Alanine-D-glutamate-meso-2,6-diaminoheptanedioate-D-alanine; N-Acetyl-D-glucosamine(anhydrous)N-Acetylmuramic acid; N-Acetyl-D-glucosamine(anhydrous)N-Acetylmuramyl-tetrapeptide; N-Acetyl-D-glucosamine(anhydrous)N-Acetylmuramyl-tripeptide; N-Acetyl-D-muramoate; N-Acetylmuramoyl-Ala; Water

## Gene Ontology
Function: catalytic activity; hydrolase activity; hydrolase activity, acting on carbon-nitrogen (but not peptide) bonds; hydrolase activity, acting on carbon-nitrogen (but not peptide) bonds, in linear amides; N-acetylmuramoyl-L-alanine amidase activity
Process: aminoglycan metabolic process; carbohydrate metabolic process; glycosaminoglycan metabolic process; metabolic process; peptidoglycan catabolic process; peptidoglycan metabolic process; polysaccharide metabolic process; primary metabolic process

## References
PMID 9278503, PMID 7610040, PMID 16738553, PMID 7511774, PMID 1594459

Protein: N-acetylmuramoyl-L-alanine amidase AmiB (amiB, b4169, UniProt P26365)